Reaction: (R)-lactate:ferricytochrome-c-553 2-oxidoreductase
KEGG reaction R00198

[Equation]
(R)-Lactate + 2 Ferricytochrome c-553 <=> Pyruvate + 2 Ferrocytochrome c-553 + 2 H+

[Compounds]
- Pyruvate (C00022, C3H4O3)
- H+ (C00080, H)
- (R)-Lactate (C00256, C3H6O3)
- Ferricytochrome c-553 (C01070)
- Ferrocytochrome c-553 (C01071)

[Substrate-product pairs]
- Pyruvate / (R)-Lactate (RC00044)

[Pathways]
- Pyruvate metabolism (map00620)
- Metabolic pathways (map01100)

[Enzymes]
- D-lactate dehydrogenase (cytochrome c-553) (EC 1.1.2.5)

[Cross-references]
- RHEA: 16468
